Category: Major Depressive Disorder
Organism: Homo sapiens
Source: DisGeNet, disease

Members (257):
ABCB1, ABI3BP, ACE, ACP1, ACSM1, ADCY5, ADCY7, ADRA1A, ADRB3, AKAP8, ANPEP, APAF1, APRT, ARRB1, ARSA, ARTN, ATP7B, AVP, BCL9, BCR, BDKRB2, BDNF, BMP7, CACNA1C, CAMK2A, CAT, CC2D1A, CCKAR, CCL2, CCL24, CCND1, CD34, CDH7, CDKN2A, CHRM3, CLOCK, CMYA5, CNP, CNR1, CNTNAP2, COMT, CREB1, CREM, CRH, CRHBP, CRHR1, CRP, CSF2RB, CSNK1D, CTLA4
CTNND2, CUX1, CXCL10, CYP2C19, CYP2C9, CYP2D6, DAOA, DBH, DCANP1, DDC, DDIT4, DEAF1, DISC1, DLG2, DLG3, DLG4, DRD2, DRD3, DRD4, DTNBP1, EDEM1, EGF, EGFR, EHD3, EIF4B, EMP1, ENPEP, ERBB3, ESR2, FAAH, FGFR1, FKBP4, FKBP5, FMR1, FOS, FOXD3, FOXP2, FREM3, GABBR2, GAD1, GAD2, GAL, GALR1, GALR2, GALR3, GCH1, GDE1, GDNF, GFAP, GJA1
GLT8D1, GMIP, GNB1L, GNB3, GRIA2, GRIA4, GRIK4, GRK5, GRM5, GRM7, GSK3B, HDAC5, HIF1A, HLF, HOMER1, HP, HPSE, HSP90AA1, HSPA12A, HSPA1A, HSPA1B, HSPA1L, HSPA4, HTR1A, HTR1B, HTR2A, HTR2C, HTR3A, HTR3B, IFNA13, IFNG, IFNL3, IKBKE, IL10, IL11, IL19, IL1B, IL2, IL20, IL24, IL2RA, IL6, IRF7, ITIH1, KALRN, KDR, KMO, KPNA3, KYAT1, KYAT3
KYNU, LDHA, LEP, LHPP, LRP1, LRP8, LSAMP, LTA, M6PR, MAOA, MAOB, MAP2, MAP2K1, MCTP2, MDGA1, MDM4, MED12, MMP8, MORC1, MPO, MTHFR, MTOR, MYT1L, NCAM1, NDUFV1, NDUFV2, NEFL, NELL1, NPAS3, NPY, NR3C1, NR3C2, NR4A2, NTF3, NTM, NTRK2, NTRK3, OAS2, OXT, OXTR, PAWR, PCLO, PCNT, PDE11A, PDLIM5, PDYN, PEA15, PEX19, PFKFB3, PINK1
PLCB1, PLG, POU3F1, PRIMA1, PRKCB, PROK2, PROM1, PSMB4, PTGS2, PTPRR, PTX3, QKI, RAPGEF5, RAPH1, REEP5, RELN, REST, RNF41, S100A10, S100B, SAT1, SEC24C, SERPINE1, SGK1, SLC17A6, SLC1A6, SLC5A7, SLC6A13, SLC6A15, SLC6A2, SLC6A4, SLIT3, SOD2, SOX9, SRRT, SST, SSTR5, TAC1, TBX21, TDO2, TEF, TERT, TFCP2, TH, TLR7, TNF, TOMM40, TPH1, TPH2, TYK2
UCN3, USP46, VAMP2, VEGFA, VIP, XDH, ZBTB16